yfnC
Bacillus subtilis 168, DBTBS 4.1

Genes
Genes Synonyms Direction Genome position Function COG ID
yfnC
- 803317..804546 COG2223P

Operon evidence: Northern blotting
Reference: BSORF, Genbank D86418

Promoters

No Data

Terminator

Terminator sequence Absolute position Position from stop codon Free energy [kcal/mol] Downstream of
AAAAACCCCTGCCAGGCGGCAGGGGGTTTTTTAATCCAGCT
     >>>>>>>>    <<<<<<<<
803292..803311
6..25
-20.6
yfnC
